Relations of Homo sapiens MECOM in PhosphoSitePlus, through Pathway Commons

MECOM has its phosphorylation controlled by CDK2 [PMID 21712546, 22617229, 23186163, 23312004, 23911959, 24719451 and 3 more]; CDK3 [PMID 21712546, 22617229, 23186163, 23312004, 23911959, 24719451 and 3 more]; CSNK2A1 [PMID 17525332, 22617229, 23186163, 23312004, 23858473, 23911959 and 4 more].